roxatidine acetate
Rattus norvegicus, Comparative Toxicogenomics Database, MeSH C053742

Interactions in context:
- [roxatidine acetate binds to and results in decreased activity of HRH2 protein] which affects the susceptibility to Histamine (PMID 12832840)
